L-arginine degradation via ADI pathway in Streptococcus pneumoniae (strain ATCC BAA-255 / R6)

Class: Amino-acid degradation

Sub-pathway: carbamoyl phosphate from L-arginine
Step 2 of 2: Ornithine carbamoyltransferase, catabolic, gene arcB (spr1957), UniProt P65608, EC 2.1.3.3
  carbamoyl phosphate + L-ornithine = L-citrulline + phosphate + H(+) [RHEA:19513]
  Location: Cytoplasm
  Evidence for the pathway: by sequence model
